dermatan sulfate biosynthesis

17 reactions in ModelSEED biochemistry, ordered through shared intermediates.

1. N-acetylgalactosaminyltransferase I (rxn17540): UDP-N-acetyl-D-galactosamine + GLUCURONYL-ETCETERA-GALACTOSYLPROTEOGLYC <=> UDP + H+ + ACETYL-ETCETERA-GALACTOSYLPROTEOGLYCAN. EC 2.4.1.174
2. UDP-D-xylose:core protein xylosyltransferase (rxn17619): UDP-xylose + Core-Protein-L-Serine <=> UDP + H+ + Core-Protein-L-Ser-Xyl. EC 2.4.2.26
3. UDP-galactose:O-beta-D-xylosylprotein 4-beta-D-galactosyltransferase (rxn17511): UDP-galactose + Core-Protein-L-Ser-Xyl <=> UDP + H+ + CPD-8202. EC 2.4.1.133
4. galactosyltransferase II (rxn17513): UDP-galactose + CPD-8202 <=> UDP + H+ + Gal-Gal-Xyl-Proteins. EC 2.4.1.134
5. glucuronosyltransferase I (rxn17515): UDPglucuronate + Gal-Gal-Xyl-Proteins <=> UDP + H+ + GlcA-Gal-Gal-Xyl-Proteins. EC 2.4.1.135
6. unnamed reaction (rxn44129): GlcA-Gal-Gal-Xyl-Proteins + UDP-GalNAc <=> UDP + H+. EC 2.4.1.174
7. polyglucuronate 5-epimerase (rxn19308): Chondroitin-D-glucuronates <=> DERMATAN-L-IDURONATE. EC 5.1.3.19
8. [dermatan sulfate]-L-iduronyl 2-Osulfotransferase (rxn21948): 3-phosphoadenylylsulfate + DERMATAN-L-IDURONATE <=> Adenosine 3-5-bisphosphate + H+ + Dermatan-sulfate-L-IdoA2S. EC 2.8.2.-
9. dermatan-4-sulfotransferase 1 (rxn21939): 3-phosphoadenylylsulfate + Dermatan-NacGal <=> Adenosine 3-5-bisphosphate + H+ + Dermatan-NAcGal-4-sulfates. EC 2.8.2.35
10. N-acetylgalactosamine 4-sulfate 6-O-sulfotransferase (rxn24528): 3-phosphoadenylylsulfate + Dermatan-NAcGal-4-sulfates <=> Adenosine 3-5-bisphosphate + H+ + Dermatan-NAcGal-46-disulfates. EC 2.8.2.33
11. unnamed reaction (rxn42167): UDP-GalNAc + GlcA-GalNAc-GlcA-Gal-Gal-Xyl-Proteins <=> UDP + H+ + GalNAc-GlcA-GalNAc-GlcA-Gal-Gal-Xyl-Pr. EC 2.4.1.175
12. unnamed reaction (rxn43090): GalNAc-GlcA-GalNAc-GlcA-Gal-Gal-Xyl-Pr <=> CHONDROITIN
13. unnamed reaction (rxn44977): UDPglucuronate + GalNAc-GlcA-Gal-Gal-Xyl-Proteins <=> UDP + H+. EC 2.4.1.226
14. unnamed reaction (rxn47722): UDP-xylose + Protein-L-serines <=> UDP + H+ + Core-Protein-L-Ser-Xyl. EC 2.4.2.26
15. unnamed reaction (rxn42169): Core-Protein-L-Ser-Xyl + UDP-D-galactopyranose <=> UDP + H+ + CPD-8202. EC 2.4.1.133
16. unnamed reaction (rxn46985): CPD-8202 + UDP-D-galactopyranose <=> UDP + H+ + Gal-Gal-Xyl-Proteins. EC 2.4.1.134
17. unnamed reaction (rxn43956): UDPglucuronate + Gal-Gal-Xyl-Proteins <=> UDP + H+. EC 2.4.1.135

Classes: Glycosaminoglycan Biosynthesis; Polysaccharide Biosynthesis; Glycan Biosynthesis; Glycan Pathways; Carbohydrate Biosynthesis

Contains: chondroitin biosynthesis; dermatan sulfate biosynthesis (late stages); glycosaminoglycan-protein linkage region biosynthesis